Aloxe3 (MGI:MGI:1345140)
GO-CAM causal activity model. Organism: Mus musculus.

Annotated activities:
- Aloxe3 has hydroperoxy icosatetraenoate isomerase activity [mutant phenotype: PMID 22832496]
- Aloxe3 acts causally upstream of or within establishment of skin barrier [mutant phenotype: PMID 22832496]
- Aloxe3 acts causally upstream of or within ceramide biosynthetic process [mutant phenotype: PMID 22832496]